Phenylpropanolamine
Rattus norvegicus, Comparative Toxicogenomics Database, MeSH D010665

Phenylpropanolamine results in increased expression of mRNA:
- Cat, Gsta1, Jak2, Sod1, Stat3 (PMID 24792324)
- Creb1, Pomc, Prkar2a (PMID 17684035)
- Gpx1, Rela, Sod2 (PMID 21989786)

Phenylpropanolamine results in increased expression of protein:
- Cat, Gsta1, Jak2, Mc3r, Sod1 (PMID 24792324)
- Pomc, Prkar2a (PMID 17684035)
- Npy1r (PMID 23052195)
- Sod2 (PMID 21989786)

Phenylpropanolamine results in decreased activity of protein:
- Maoa, Maob (PMID 3961266)

Phenylpropanolamine results in decreased expression of mRNA:
- Npy (PMID 17684035)

Phenylpropanolamine results in decreased expression of protein:
- Npy (PMID 17684035)

Phenylpropanolamine results in increased activity of protein:
- Stat3 (PMID 24792324)

Phenylpropanolamine results in increased expression of protein modified form:
- Stat3 (PMID 24792324)

Interactions in context:
- Enzyme Inhibitors inhibits the reaction [Phenylpropanolamine results in increased expression of CAT protein] (PMID 24792324)
- S-ethyl glutathione inhibits the reaction [Phenylpropanolamine results in increased expression of CAT mRNA] (PMID 24792324)
- STAT3 mRNA promotes the reaction [Phenylpropanolamine results in increased expression of CAT mRNA] (PMID 24792324)
- Phenylpropanolamine results in increased expression of and results in increased activity of CREB1 protein (PMID 17684035)
- Enzyme Inhibitors inhibits the reaction [Phenylpropanolamine results in increased expression of GSTA1 protein] (PMID 24792324)
- S-ethyl glutathione inhibits the reaction [Phenylpropanolamine results in increased expression of GSTA1 mRNA] (PMID 24792324)
- STAT3 mRNA promotes the reaction [Phenylpropanolamine results in increased expression of GSTA1 mRNA] (PMID 24792324)
- Phenylpropanolamine inhibits the reaction [Clorgyline results in decreased activity of MAOA protein] (PMID 3961266)
- Enzyme Inhibitors inhibits the reaction [Phenylpropanolamine results in increased expression of MC3R protein] (PMID 24792324)
- Enzyme Inhibitors inhibits the reaction [Phenylpropanolamine results in decreased expression of NPY protein] (PMID 24792324)
- NPY1R protein affects the reaction [Phenylpropanolamine results in decreased expression of NPY protein] (PMID 23052195)
- [Prazosin co-treated with SCH 23390] inhibits the reaction [Phenylpropanolamine results in decreased expression of NPY protein] (PMID 21989786)
- S-ethyl glutathione inhibits the reaction [Phenylpropanolamine results in decreased expression of NPY mRNA] (PMID 24792324)
- STAT3 mRNA promotes the reaction [Phenylpropanolamine results in decreased expression of NPY mRNA] (PMID 24792324)
- NPY1R protein affects the susceptibility to Phenylpropanolamine (PMID 23052195)
- S-ethyl glutathione inhibits the reaction [Phenylpropanolamine results in increased expression of POMC mRNA] (PMID 24792324)
- STAT3 mRNA promotes the reaction [Phenylpropanolamine results in increased expression of POMC mRNA] (PMID 24792324)
- Enzyme Inhibitors inhibits the reaction [Phenylpropanolamine results in increased expression of SOD1 protein] (PMID 24792324)
- S-ethyl glutathione inhibits the reaction [Phenylpropanolamine results in increased expression of SOD1 mRNA] (PMID 24792324)
- STAT3 mRNA promotes the reaction [Phenylpropanolamine results in increased expression of SOD1 mRNA] (PMID 24792324)
- Enzyme Inhibitors inhibits the reaction [Phenylpropanolamine results in increased expression of STAT3 protein modified form] (PMID 24792324)
- S-ethyl glutathione inhibits the reaction [Phenylpropanolamine results in increased expression of STAT3 mRNA] (PMID 24792324)
- STAT3 mRNA results in increased susceptibility to Phenylpropanolamine (PMID 24792324)

Effects on cell and tissue processes:
- Nitroprusside inhibits the reaction [Phenylpropanolamine affects adaptive thermogenesis], in Hindlimb (PMID 2010256)
- Phenylpropanolamine affects adaptive thermogenesis, in Hindlimb (PMID 2010256)
- Prazosin inhibits the reaction [Phenylpropanolamine affects adaptive thermogenesis], in Hindlimb (PMID 2010256)
- Propranolol promotes the reaction [Phenylpropanolamine affects adaptive thermogenesis], in Hindlimb (PMID 2010256)
- Enzyme Inhibitors inhibits the reaction [Phenylpropanolamine results in increased negative regulation of eating behavior] (PMID 24792324)
- Phenylpropanolamine results in increased negative regulation of eating behavior (PMID 24792324)
- S-ethyl glutathione inhibits the reaction [Phenylpropanolamine results in increased negative regulation of eating behavior] (PMID 24792324)
- STAT3 mRNA promotes the reaction [Phenylpropanolamine results in increased negative regulation of eating behavior] (PMID 24792324)
